A mathematical model (Homo sapiens)

10. liver Binding of CBL to ligand-responsive p-6Y-EGFR mutants: 2 liver CBL [cytosol] + liver Ligand-responsive p-6Y-EGFR mutant dimers [plasma membrane] => liver Ligand-responsive p-6Y-EGFR mutants:CBL [plasma membrane]
   CBL binds to phosphorylated tyrosine Y1069 (i.e. Y1045 in the mature protein) residue of EGFR cancer mutants. Phosphorylation of Y1045 (corresponding to Y1069 when counting from the first amino acid of the EGFR precursor, prior to cleavage of the 24-amino acid signal peptide at the N-terminus) has been directly demonstrated in the following EGFR cancer mutants: EGFR L858R mutant (Greulich et al. 2005, Choi et al. 2007); EGFR G719S mutant (Sordella et al. 2004, Greulich et al. 1005, Choi et al. 2007); EGFR L747_P753delinsS mutant (Sordella et al. 2004, Choi et al. 2007); EGFR L747_A750delinsP mutant (Greulich et al. 2005); EGFR L861Q mutant (Choi et al. 2007); EGFR A289V mutant (Lee et al. 2006); EGFR G598V mutant (Lee et al. 2006); EGFR R108K mutant (Lee et al. 2006); EGFR D770_N771insNPG
11. hearth Covalent tyrosine kinase inhibitors bind and inactivate EGFR kinase domain mutant dimers resistant to non-covalent tyrosine kinase inhibitors: 2 hearth Covalent EGFR tyrosine kinase inhibitors [cytosol] + hearth Resistant ligand-responsive EGFR mutants [plasma membrane] => hearth Resistant ligand-responsive EGFR mutants:Covalent EGFR TKIs [plasma membrane]
   Covalent (irreversible) tyrosine kinase inhibitors (TKIs), pelitinib, WZ4002, HKI-272, canertinib and afatinib, form a covalent bond with the EGFR cysteine residue C397 and inhibit trans-autophosphorylation of mutants resistant to non-covalent TKIs. However, effective concentrations of covalent TKIs also inhibit wild type EGFR, resulting in severe side effects. Hence, covalent TKIs have not shown much promise as therapeutics.
12. liver Covalent tyrosine kinase inhibitors bind and inactivate EGFR kinase domain mutant dimers resistant to non-covalent tyrosine kinase inhibitors: 2 liver Covalent EGFR tyrosine kinase inhibitors [cytosol] + liver Resistant ligand-responsive EGFR mutants [plasma membrane] => liver Resistant ligand-responsive EGFR mutants:Covalent EGFR TKIs [plasma membrane]
   Covalent (irreversible) tyrosine kinase inhibitors (TKIs), pelitinib, WZ4002, HKI-272, canertinib and afatinib, form a covalent bond with the EGFR cysteine residue C397 and inhibit trans-autophosphorylation of mutants resistant to non-covalent TKIs. However, effective concentrations of covalent TKIs also inhibit wild type EGFR, resulting in severe side effects. Hence, covalent TKIs have not shown much promise as therapeutics.
13. hearth Covalent tyrosine kinase inhibitors bind and inhibit wild-type EGF:EGFR dimers: hearth EGF-like ligands:EGFR dimer [plasma membrane] + 2 hearth Covalent EGFR tyrosine kinase inhibitors [cytosol] => hearth EGF-like ligands:EGFR Dimer:Covalent EGFR TKIs [plasma membrane]
   Covalent (irreversible) TKIs, pelitinib, WZ4002, HKI-272, canertinib and afatinib, inhibit the wild-type EGFR through formation of the covalent bond with the cysteine residue C397.
14. liver Covalent tyrosine kinase inhibitors bind and inhibit wild-type EGF:EGFR dimers: liver EGF-like ligands:EGFR dimer [plasma membrane] + 2 liver Covalent EGFR tyrosine kinase inhibitors [cytosol] => liver EGF-like ligands:EGFR Dimer:Covalent EGFR TKIs [plasma membrane]
   Covalent (irreversible) TKIs, pelitinib, WZ4002, HKI-272, canertinib and afatinib, inhibit the wild-type EGFR through formation of the covalent bond with the cysteine residue C397.
15. hearth Binding of SHC1 to p-5Y-EGFRvIII: hearth p-5Y-EGFRvIII mutant dimer [plasma membrane] + hearth SHC1 [cytosol] => hearth p-5Y-EGFRvIII:SHC1 [plasma membrane]
   SHC1 (Src homology 2 domain-containing transforming protein) is known to bind two phosphorylated tyrosine docking sites of EGFR: Y1148 and Y1173 (corresponding to Y1172 and Y1197 when counting from the first amino acid of EGFR precursor, before the cleavage of the 24-amino acid signal peptide at the N-terminus takes place). Phosphorylation of Y1173 tyrosine residue was directly demonstrated in EGFRvIII mutant (Han et al. 2006, Grandal et al. 2007) as well as the phosphorylation of Y1148 (Huang et al. 2007). Binding of SHC1 to EGFRvIII cancer mutant has not been tested but SHC1 is assumed to bind EGFRvIII in the same way it binds wild-type EGFR.
16. liver Binding of SHC1 to p-5Y-EGFRvIII: liver p-5Y-EGFRvIII mutant dimer [plasma membrane] + liver SHC1 [cytosol] => liver p-5Y-EGFRvIII:SHC1 [plasma membrane]
   SHC1 (Src homology 2 domain-containing transforming protein) is known to bind two phosphorylated tyrosine docking sites of EGFR: Y1148 and Y1173 (corresponding to Y1172 and Y1197 when counting from the first amino acid of EGFR precursor, before the cleavage of the 24-amino acid signal peptide at the N-terminus takes place). Phosphorylation of Y1173 tyrosine residue was directly demonstrated in EGFRvIII mutant (Han et al. 2006, Grandal et al. 2007) as well as the phosphorylation of Y1148 (Huang et al. 2007). Binding of SHC1 to EGFRvIII cancer mutant has not been tested but SHC1 is assumed to bind EGFRvIII in the same way it binds wild-type EGFR.
17. hearth Dissociation of phosphorylated PLC-gamma 1 from p-EGFRvIII mutant: hearth p-5Y-EGFRvIII:p-Y771,Y783,Y1254-PLCG1 [plasma membrane] => hearth p-4Y-PLCG1 [plasma membrane] + hearth p-5Y-EGFRvIII mutant dimer [plasma membrane]
   Once phosphorylated, PLC-gamma 1 is expected to dissociate from phosphorylated EGFRvIII cancer mutant and induce downstream signaling in the same way it does when activated by the wild-type EGFR. However, except for the phosphorylation of PLCG1 binding site in EGFRvIII (Grandal et al. 2007), other events involved in activation of PLCG1 signaling have not been studied in cells expressing EGFRvIII.
18. liver Dissociation of phosphorylated PLC-gamma 1 from p-EGFRvIII mutant: liver p-5Y-EGFRvIII:p-Y771,Y783,Y1254-PLCG1 [plasma membrane] => liver p-4Y-PLCG1 [plasma membrane] + liver p-5Y-EGFRvIII mutant dimer [plasma membrane]
   Once phosphorylated, PLC-gamma 1 is expected to dissociate from phosphorylated EGFRvIII cancer mutant and induce downstream signaling in the same way it does when activated by the wild-type EGFR. However, except for the phosphorylation of PLCG1 binding site in EGFRvIII (Grandal et al. 2007), other events involved in activation of PLCG1 signaling have not been studied in cells expressing EGFRvIII.
19. hearth Spontaneous dimerization of ligand-responsive EGFR mutants: 2 hearth Ligand-responsive EGFR mutants:HSP90:CDC37 [plasma membrane] => hearth Ligand-responsive EGFR mutants dimer [plasma membrane]
   EGFR ligand-responsive mutants dimerize spontaneously, without ligand binding, although ligand binding ability is preserved. This was experimentally demonstrated for EFGR L858R mutant and is presumed to happen in other constitutively active EGFR kinase domain mutants and EGFR extracellular domain point mutants.
20. liver Spontaneous dimerization of ligand-responsive EGFR mutants: 2 liver Ligand-responsive EGFR mutants:HSP90:CDC37 [plasma membrane] => liver Ligand-responsive EGFR mutants dimer [plasma membrane]
   EGFR ligand-responsive mutants dimerize spontaneously, without ligand binding, although ligand binding ability is preserved. This was experimentally demonstrated for EFGR L858R mutant and is presumed to happen in other constitutively active EGFR kinase domain mutants and EGFR extracellular domain point mutants.
21. hearth Phosphorylation of PLC-gamma 1 by p-EGFRvIII mutant: 4 hearth ATP [cytosol] + hearth p-5Y-EGFRvIII:PLCG1 [plasma membrane] => 4 hearth ADP [cytosol] + hearth p-5Y-EGFRvIII:p-Y771,Y783,Y1254-PLCG1 [plasma membrane]
   catalyst: hearth p-5Y-EGFRvIII:PLCG1 [plasma membrane]
   Once recruited, PLC-gamma 1 is assumed to be phosphorylated by EGFRvIII cancer mutant in the same way it is phosphorylated by the wild-type EGFR (Meisenhelder et al. 1989, Wahl et al. 1990).
22. liver Phosphorylation of PLC-gamma 1 by p-EGFRvIII mutant: 4 liver ATP [cytosol] + liver p-5Y-EGFRvIII:PLCG1 [plasma membrane] => 4 liver ADP [cytosol] + liver p-5Y-EGFRvIII:p-Y771,Y783,Y1254-PLCG1 [plasma membrane]
   catalyst: liver p-5Y-EGFRvIII:PLCG1 [plasma membrane]
   Once recruited, PLC-gamma 1 is assumed to be phosphorylated by EGFRvIII cancer mutant in the same way it is phosphorylated by the wild-type EGFR (Meisenhelder et al. 1989, Wahl et al. 1990).
23. hearth Phosphorylation of SHC1 by ligand-responsive p-6Y-EGFR mutants: 2 hearth ATP [cytosol] + hearth Ligand-responsive p-6Y-EGFR mutants:SHC1 [plasma membrane] => 2 hearth ADP [cytosol] + hearth Ligand-responsive p-6Y-EGFR mutants:p-Y349,350-SHC1 [plasma membrane]
   catalyst: hearth Ligand-responsive p-6Y-EGFR mutants:SHC1 [plasma membrane]
   Constitutive phosphorylation of SHC1 was directly demonstrated in cells expressing EGFR L858R mutant (Greulich et al. 2005). Other EGFR cancer mutants were not directly tested for their ability to phosphorylate SHC1, but are assumed to interact with SHC1 in the same way as the wild-type EGFR protein.
24. liver Phosphorylation of SHC1 by ligand-responsive p-6Y-EGFR mutants: 2 liver ATP [cytosol] + liver Ligand-responsive p-6Y-EGFR mutants:SHC1 [plasma membrane] => 2 liver ADP [cytosol] + liver Ligand-responsive p-6Y-EGFR mutants:p-Y349,350-SHC1 [plasma membrane]
   catalyst: liver Ligand-responsive p-6Y-EGFR mutants:SHC1 [plasma membrane]
   Constitutive phosphorylation of SHC1 was directly demonstrated in cells expressing EGFR L858R mutant (Greulich et al. 2005). Other EGFR cancer mutants were not directly tested for their ability to phosphorylate SHC1, but are assumed to interact with SHC1 in the same way as the wild-type EGFR protein.
25. hearth SOS-mediated nucleotide exchange of RAS (mediated by GRB2:SOS1 in complex with phosphorylated SHC1 and p-EGFRvIII): hearth p21 RAS:GDP [plasma membrane] + hearth GTP [cytosol] => hearth p21 RAS:GTP [plasma membrane] + hearth GDP [cytosol]
   catalyst: hearth p-5Y-EGFRvIII:p-Y349,Y350-SHC1:GRB2:SOS1 [plasma membrane]
   SOS1 is the guanine nucleotide exchange factor (GEF) for RAS. SOS1, recruited by GRB2 bound to p-SHC1:p-EGFRvIII mutant, is assumed to activate RAS nucleotide exchange from the inactive form (bound to GDP) to an active form (bound to GTP). Although this reaction has not been shown to occur directly for EGFRvIII cancer mutant, activation of RAF/MAP kinase cascade has been demonstrated in cells expressing EGFRvIII (Montgomery et al. 1995).
26. liver SOS-mediated nucleotide exchange of RAS (mediated by GRB2:SOS1 in complex with phosphorylated SHC1 and p-EGFRvIII): liver p21 RAS:GDP [plasma membrane] + liver GTP [cytosol] => liver p21 RAS:GTP [plasma membrane] + liver GDP [cytosol]
   catalyst: liver p-5Y-EGFRvIII:p-Y349,Y350-SHC1:GRB2:SOS1 [plasma membrane]
   SOS1 is the guanine nucleotide exchange factor (GEF) for RAS. SOS1, recruited by GRB2 bound to p-SHC1:p-EGFRvIII mutant, is assumed to activate RAS nucleotide exchange from the inactive form (bound to GDP) to an active form (bound to GTP). Although this reaction has not been shown to occur directly for EGFRvIII cancer mutant, activation of RAF/MAP kinase cascade has been demonstrated in cells expressing EGFRvIII (Montgomery et al. 1995).
27. hearth Binding of ligand-responsive EGFR mutants to chaperoning proteins HSP90 and CDC37: 2 hearth CDC37 [cytosol] + hearth Ligand-responsive EGFR mutants [plasma membrane] + 2 hearth HSP90 [cytosol] => hearth Ligand-responsive EGFR mutants:HSP90:CDC37 [plasma membrane]
   EGFR kinase domain mutants need continuous association with HSP90 chaperone protein for proper functioning. CDC37 is a co-chaperone of HSP90 that acts as a scaffold and regulator of interaction between HSP90 and its protein kinase clients. CDC37 binds a protein kinase through its N-terminal domain and HSP90 through its C-terminal domain, arresting ATP-ase activity of HSP90 and enabling the loading of a client kinase. CDC37 is frequently over-expressed in cancers involving mutant kinases and acts as an oncogene (reviewed by Gray Jr. et al. 2008). Association of EGFR extracellular domain point mutants with HSP90 chaperone has not been tested.
28. liver Binding of ligand-responsive EGFR mutants to chaperoning proteins HSP90 and CDC37: 2 liver CDC37 [cytosol] + liver Ligand-responsive EGFR mutants [plasma membrane] + 2 liver HSP90 [cytosol] => liver Ligand-responsive EGFR mutants:HSP90:CDC37 [plasma membrane]
   EGFR kinase domain mutants need continuous association with HSP90 chaperone protein for proper functioning. CDC37 is a co-chaperone of HSP90 that acts as a scaffold and regulator of interaction between HSP90 and its protein kinase clients. CDC37 binds a protein kinase through its N-terminal domain and HSP90 through its C-terminal domain, arresting ATP-ase activity of HSP90 and enabling the loading of a client kinase. CDC37 is frequently over-expressed in cancers involving mutant kinases and acts as an oncogene (reviewed by Gray Jr. et al. 2008). Association of EGFR extracellular domain point mutants with HSP90 chaperone has not been tested.
29. hearth Conversion of PIP2 to PIP3 by PI3K bound to phosphorylated EGFRvIII: hearth ATP [cytosol] + hearth PI(4,5)P2 [plasma membrane] => hearth PI(3,4,5)P3 [plasma membrane] + hearth ADP [cytosol]
   catalyst: hearth p-5Y-EGFRvIII:GRB2:GAB1:PI3K [plasma membrane]
   The kinase activity of PI3K mediates the phosphorylation of PIP2 to form PIP3. It is assumed that EGFRvIII cancer mutant induces PI3K/AKT signaling in a manner similar to wild-type EGFR. Accordingly, activation of PI3K/AKT signaling cascade has been demonstrated in cells expressing EGFRvIII (Lammering et al. 2003, Li et al. 2004)
30. liver Conversion of PIP2 to PIP3 by PI3K bound to phosphorylated EGFRvIII: liver ATP [cytosol] + liver PI(4,5)P2 [plasma membrane] => liver PI(3,4,5)P3 [plasma membrane] + liver ADP [cytosol]
   catalyst: liver p-5Y-EGFRvIII:GRB2:GAB1:PI3K [plasma membrane]
   The kinase activity of PI3K mediates the phosphorylation of PIP2 to form PIP3. It is assumed that EGFRvIII cancer mutant induces PI3K/AKT signaling in a manner similar to wild-type EGFR. Accordingly, activation of PI3K/AKT signaling cascade has been demonstrated in cells expressing EGFRvIII (Lammering et al. 2003, Li et al. 2004)
31. hearth Binding of GRB2:GAB1 complex to ligand-responsive p-6Y-EGFR mutants: hearth GRB2:GAB1 [cytosol] + hearth Ligand-responsive p-6Y-EGFR mutant dimers [plasma membrane] => hearth Ligand-responsive p-6Y-EGFR mutants:GRB2:GAB1 [plasma membrane]
   Direct binding of GRB2:GAB1 complex to phosphorylated homodimers of EGFR cancer mutants has not been tested. This complex is recruted to EGFR via GRB2 binding to phosphorylated tyrosine residues Y1068 and Y1086 (corresponding to Y1092 and Y1110, respectively, when counting from the first amino acid of the EGFR precursor, prior to cleavage of the 24-amino acid signal peptide at the N-terminus). Phosphorylation of Y1068 (i.e. Y1092) has been directly demonstrated in the following EGFR cancer mutants: EGFR L858R mutant (Sordella et al. 2004, Lynch et al. 2004, Greulich et al. 2005, Yang et al. 2006, Choi et al. 2007); EGFR G719S mutant (Greulich et al. 2005, Choi et al. 2007); EGFR L747_P753insS mutant (Sordella et al. 2004, Lynch et al. 2004, Choi et al. 2007); EGFR L747_A750delinsP (Greulic
32. liver Binding of GRB2:GAB1 complex to ligand-responsive p-6Y-EGFR mutants: liver GRB2:GAB1 [cytosol] + liver Ligand-responsive p-6Y-EGFR mutant dimers [plasma membrane] => liver Ligand-responsive p-6Y-EGFR mutants:GRB2:GAB1 [plasma membrane]
   Direct binding of GRB2:GAB1 complex to phosphorylated homodimers of EGFR cancer mutants has not been tested. This complex is recruted to EGFR via GRB2 binding to phosphorylated tyrosine residues Y1068 and Y1086 (corresponding to Y1092 and Y1110, respectively, when counting from the first amino acid of the EGFR precursor, prior to cleavage of the 24-amino acid signal peptide at the N-terminus). Phosphorylation of Y1068 (i.e. Y1092) has been directly demonstrated in the following EGFR cancer mutants: EGFR L858R mutant (Sordella et al. 2004, Lynch et al. 2004, Greulich et al. 2005, Yang et al. 2006, Choi et al. 2007); EGFR G719S mutant (Greulich et al. 2005, Choi et al. 2007); EGFR L747_P753insS mutant (Sordella et al. 2004, Lynch et al. 2004, Choi et al. 2007); EGFR L747_A750delinsP (Greulic
33. hearth Phosphorylation of SHC1 by p-5Y-EGFRvIII: 2 hearth ATP [cytosol] + hearth p-5Y-EGFRvIII:SHC1 [plasma membrane] => hearth p-5Y-EGFRvIII:p-Y349,Y350-SHC1 [plasma membrane] + 2 hearth ADP [cytosol]
   catalyst: hearth p-5Y-EGFRvIII:SHC1 [plasma membrane]
   EGFRvIII cancer mutant was not directly tested for its ability to phosphorylate SHC1, but is assumed to interact with SHC1 in the same way as the wild-type EGFR protein (Soler et al. 1994, VanderKuur et al. 1995).
34. liver Phosphorylation of SHC1 by p-5Y-EGFRvIII: 2 liver ATP [cytosol] + liver p-5Y-EGFRvIII:SHC1 [plasma membrane] => liver p-5Y-EGFRvIII:p-Y349,Y350-SHC1 [plasma membrane] + 2 liver ADP [cytosol]
   catalyst: liver p-5Y-EGFRvIII:SHC1 [plasma membrane]
   EGFRvIII cancer mutant was not directly tested for its ability to phosphorylate SHC1, but is assumed to interact with SHC1 in the same way as the wild-type EGFR protein (Soler et al. 1994, VanderKuur et al. 1995).
35. hearth PLCG1 binds to ligand-responsive p-6Y-EGFR mutants: hearth PLCG1 [plasma membrane] + hearth Ligand-responsive p-6Y-EGFR mutant dimers [plasma membrane] => hearth Ligand-responsive p-6Y-EGFR mutants:PLCG1 [plasma membrane]
   Tyrosine residue Y992 (corresponding to Y1016 when counting from the first amino acid of the EGFR precursor, prior to cleavage of the 24-amino acid signal peptide at the N-terminus), a docking site for PLC-gamma 1 (PLCG1), is phosphorylated in EGFR cancer mutants and expected to recruit PLC-gamma 1 in the same way as the wild-type EGFR receptor. Phosphorylation of Y992 (corresponding to Y1016 when counting from the first amino acid of the EGFR precursor, prior to cleavage of the 24-amino acid signal peptide at the N-terminus) has been directly demonstrated for the following EGFR cancer mutants: EGFR L858R mutant (Sordella et al. 2004, Choi et al. 2007); EGFR G719S mutant (Choi et al. 2007); EGFR L747_P753delinsS mutant (Sordella et al. 2004, Choi et ak, 2007); EGFR L861Q mutant (Choi et al
36. liver PLCG1 binds to ligand-responsive p-6Y-EGFR mutants: liver PLCG1 [plasma membrane] + liver Ligand-responsive p-6Y-EGFR mutant dimers [plasma membrane] => liver Ligand-responsive p-6Y-EGFR mutants:PLCG1 [plasma membrane]
   Tyrosine residue Y992 (corresponding to Y1016 when counting from the first amino acid of the EGFR precursor, prior to cleavage of the 24-amino acid signal peptide at the N-terminus), a docking site for PLC-gamma 1 (PLCG1), is phosphorylated in EGFR cancer mutants and expected to recruit PLC-gamma 1 in the same way as the wild-type EGFR receptor. Phosphorylation of Y992 (corresponding to Y1016 when counting from the first amino acid of the EGFR precursor, prior to cleavage of the 24-amino acid signal peptide at the N-terminus) has been directly demonstrated for the following EGFR cancer mutants: EGFR L858R mutant (Sordella et al. 2004, Choi et al. 2007); EGFR G719S mutant (Choi et al. 2007); EGFR L747_P753delinsS mutant (Sordella et al. 2004, Choi et ak, 2007); EGFR L861Q mutant (Choi et al
37. hearth Trans-autophosphorylation of EGFRvIII mutant dimers: 10 hearth ATP [cytosol] + hearth EGFRvIII mutant dimer [plasma membrane] => 10 hearth ADP [cytosol] + hearth p-5Y-EGFRvIII mutant dimer [plasma membrane]
   catalyst: hearth EGFRvIII mutant dimer [plasma membrane]
   Upon dimerization, EGFRvIII mutants trans-autophosphorylate on tyrosine residues Y1016 i.e. Y992 in the mature protein, Y1092 i.e. Y1068 in the mature protein, Y1110 i.e. Y0186 in the mature protein, Y1172 i.e. Y1148 in the mature protein and Y1197 i.e. Y1173 in the mature protein, while the tyrosine residue Y1069 i.e. Y1045 in the mature protein, a docking site for CBL, remains either unphosphorylated or hypophosphorylated, allowing EGFRvIII to activate downstream signaling cascades while escaping downregulation.
38. liver Trans-autophosphorylation of EGFRvIII mutant dimers: 10 liver ATP [cytosol] + liver EGFRvIII mutant dimer [plasma membrane] => 10 liver ADP [cytosol] + liver p-5Y-EGFRvIII mutant dimer [plasma membrane]
   catalyst: liver EGFRvIII mutant dimer [plasma membrane]
   Upon dimerization, EGFRvIII mutants trans-autophosphorylate on tyrosine residues Y1016 i.e. Y992 in the mature protein, Y1092 i.e. Y1068 in the mature protein, Y1110 i.e. Y0186 in the mature protein, Y1172 i.e. Y1148 in the mature protein and Y1197 i.e. Y1173 in the mature protein, while the tyrosine residue Y1069 i.e. Y1045 in the mature protein, a docking site for CBL, remains either unphosphorylated or hypophosphorylated, allowing EGFRvIII to activate downstream signaling cascades while escaping downregulation.
39. hearth Binding of GRB2:SOS1 complex to phosphorylated EGFRvIII: hearth GRB2-1:SOS1 [cytosol] + hearth p-5Y-EGFRvIII mutant dimer [plasma membrane] => hearth p-5Y-EGFRvIII:GRB2:SOS1 [plasma membrane]
   Direct binding of GRB2:SOS1 complex to phosphorylated homodimers of EGFRvIII cancer mutant has not been tested. GRB2 binds to phosphorylated tyrosine residues Y1068 and Y1086 (corresponding to Y1092 and Y1110, respectively, when counting from the first amino acid of the EGFR precursor, prior to cleavage of the 24-amino acid signal peptide at the N-terminus). Phosphorylation of Y1068 (i.e. Y1092) has been directly demonstrated in EGFRvIII mutant (Huang et al. 2007).
40. liver Binding of GRB2:SOS1 complex to phosphorylated EGFRvIII: liver GRB2-1:SOS1 [cytosol] + liver p-5Y-EGFRvIII mutant dimer [plasma membrane] => liver p-5Y-EGFRvIII:GRB2:SOS1 [plasma membrane]
   Direct binding of GRB2:SOS1 complex to phosphorylated homodimers of EGFRvIII cancer mutant has not been tested. GRB2 binds to phosphorylated tyrosine residues Y1068 and Y1086 (corresponding to Y1092 and Y1110, respectively, when counting from the first amino acid of the EGFR precursor, prior to cleavage of the 24-amino acid signal peptide at the N-terminus). Phosphorylation of Y1068 (i.e. Y1092) has been directly demonstrated in EGFRvIII mutant (Huang et al. 2007).
41. hearth Phosphorylation of PLCG1 by ligand-responsive p-6Y-EGFR mutants: hearth Ligand-responsive p-6Y-EGFR mutants:PLCG1 [plasma membrane] + 4 hearth ATP [cytosol] => hearth Ligand-responsive p-6Y-EGFR mutants:p-Y472,771,783,1254-PLCG1 [plasma membrane] + 4 hearth ADP [cytosol]
   catalyst: hearth Ligand-responsive p-6Y-EGFR mutants:PLCG1 [plasma membrane]
   Once recruited, PLC-gamma 1 is assumed to be phosphorylated by EGFR cancer mutants in the same way it is phosphorylated by the wild-type EGFR.
42. liver Phosphorylation of PLCG1 by ligand-responsive p-6Y-EGFR mutants: liver Ligand-responsive p-6Y-EGFR mutants:PLCG1 [plasma membrane] + 4 liver ATP [cytosol] => liver Ligand-responsive p-6Y-EGFR mutants:p-Y472,771,783,1254-PLCG1 [plasma membrane] + 4 liver ADP [cytosol]
   catalyst: liver Ligand-responsive p-6Y-EGFR mutants:PLCG1 [plasma membrane]
   Once recruited, PLC-gamma 1 is assumed to be phosphorylated by EGFR cancer mutants in the same way it is phosphorylated by the wild-type EGFR.
43. hearth Dissociation of phosphorylated PLCG1 from ligand-responsive p-6Y-EGFR mutants: hearth Ligand-responsive p-6Y-EGFR mutants:p-Y472,771,783,1254-PLCG1 [plasma membrane] => hearth p-4Y-PLCG1 [plasma membrane] + hearth Ligand-responsive p-6Y-EGFR mutant dimers [plasma membrane]
   Once phosphorylated, PLC-gamma 1 is expected to dissociate from phosphorylated EGFR cancer mutants and induce downstream signaling in the same way it does when activated by the wild-type EGFR. However, except for the phosphorylation of PLCG1 binding site in EGFR cancer mutants, other events involved in activation of PLCG1 signaling have not been studied in cells expressing EGFR cancer mutants.
44. liver Dissociation of phosphorylated PLCG1 from ligand-responsive p-6Y-EGFR mutants: liver Ligand-responsive p-6Y-EGFR mutants:p-Y472,771,783,1254-PLCG1 [plasma membrane] => liver p-4Y-PLCG1 [plasma membrane] + liver Ligand-responsive p-6Y-EGFR mutant dimers [plasma membrane]
   Once phosphorylated, PLC-gamma 1 is expected to dissociate from phosphorylated EGFR cancer mutants and induce downstream signaling in the same way it does when activated by the wild-type EGFR. However, except for the phosphorylation of PLCG1 binding site in EGFR cancer mutants, other events involved in activation of PLCG1 signaling have not been studied in cells expressing EGFR cancer mutants.
45. hearth Inefficient ubiquitination of ligand-responsive p-6Y-EGFR mutants by p-Y371-CBL: 2 hearth Ub [cytosol] + hearth Ligand-responsive p-6Y-EGFR mutants:p-Y371-CBL [plasma membrane] => (nothing)
   catalyst: hearth Ligand-responsive p-6Y-EGFR mutants:p-Y371-CBL [plasma membrane]
   inhibitor: hearth Ligand-responsive p-6Y-EGFR mutants:CBL [plasma membrane]
   Phosphorylated CBL does not ubiquitinate EGFR kinase domain mutants efficiently, which enables mutant proteins to escape degradation. There are indications that phosphorylated CBL shows decreased affinity for EGFR kinase domain mutants compared to wild-type EGFR proteins, and quickly dissociates, before ubiquitination is completed. This decreased affinity may be due to altered structure of EGFR kinase domain mutants or to the presence of the chaperone protein HSP90 in complex with the mutant protein. Weaker afinity for phosphorylated CBL was directly demonstrated for EGFR L858R mutant (Yang et al. 2006), and poor ubiquitination inspite of CBL binding was shown for EGFR L858R and EGFR E746_A750del mutants (Yang et al. 2006, Padron et al. 2007). Association of HSP90 with active dimers of pho
46. liver Inefficient ubiquitination of ligand-responsive p-6Y-EGFR mutants by p-Y371-CBL: 2 liver Ub [cytosol] + liver Ligand-responsive p-6Y-EGFR mutants:p-Y371-CBL [plasma membrane] => (nothing)
   catalyst: liver Ligand-responsive p-6Y-EGFR mutants:p-Y371-CBL [plasma membrane]
   inhibitor: liver Ligand-responsive p-6Y-EGFR mutants:CBL [plasma membrane]
   Phosphorylated CBL does not ubiquitinate EGFR kinase domain mutants efficiently, which enables mutant proteins to escape degradation. There are indications that phosphorylated CBL shows decreased affinity for EGFR kinase domain mutants compared to wild-type EGFR proteins, and quickly dissociates, before ubiquitination is completed. This decreased affinity may be due to altered structure of EGFR kinase domain mutants or to the presence of the chaperone protein HSP90 in complex with the mutant protein. Weaker afinity for phosphorylated CBL was directly demonstrated for EGFR L858R mutant (Yang et al. 2006), and poor ubiquitination inspite of CBL binding was shown for EGFR L858R and EGFR E746_A750del mutants (Yang et al. 2006, Padron et al. 2007). Association of HSP90 with active dimers of pho

This is prova (SBML model, repository LucaSforza/sbml2sim).

Organism: Homo sapiens (part 3 of 4)